# CDK9-IL6ST complex

Organism: Homo sapiens
Source: CORUM
Cell line: 293 cells
Purification: coimmunoprecipitation; far western blotting
Reference: PMID 12386808

The pleiotropic activities of the gp130-utilizing cytokines point to an extensive role for Cdk9 as a regulator of immune response, inflammation and cell differentiation. Cdk9 is expressed both in the nucleus and in the cytoplasm, and the kinase of the P-TEFb complex, involved in basal transcription.

Subunits (2):
- IL6ST (interleukin 6 cytokine family signal transducer): Interleukin-6 receptor subunit beta
- CDK9 (cyclin dependent kinase 9): Cyclin-dependent kinase 9

Functions: interleukin-6 receptor binding; nucleus; cytoplasm; P-TEFb complex
